WDR43: innate immunity interactions
Curated in InnateDB. Organism: Homo sapiens.

RNF2 interacts with WDR43 (physical association). anti bait coimmunoprecipitation, epithelial cell, prostate gland, PMID 24457600; affinity chromatography technology, PMID 24457600